A lipid-related gene of Mus musculus (LIPID MAPS Proteome Database).

Similarity: Belongs to the carotenoid oxygenase family.
GO function: oxidoreductase activity, acting on single donors with incorporation of molecular oxygen, incorporation of two atoms of oxygen (IEA)
GO process: carotene catabolic process (IEA)
Domains: Carotenoid oxygenase

The entry described above is Bco2, beta-carotene oxygenase 2 (Mus musculus).